Pathway: selenocysteinyl-tRNA(Sec) biosynthesis
Organism: Psychromonas ingrahamii (strain DSM 17664 / CCUG 51855 / 37)

Class: Aminoacyl-tRNA biosynthesis

Sub-pathway: L-seryl-tRNA(Sec) from L-serine and tRNA(Sec)
Step 1 of 1: Serine--tRNA ligase, gene serS (Ping_1666), UniProt A1SVE4, EC 6.1.1.11
  tRNA(Ser) + L-serine + ATP = L-seryl-tRNA(Ser) + AMP + diphosphate + H(+) [RHEA:12292]
  tRNA(Sec) + L-serine + ATP = L-seryl-tRNA(Sec) + AMP + diphosphate + H(+) [RHEA:42580]
  Location: Cytoplasm
  Evidence for the pathway: by sequence model
